A compound

Properties
- Formula: C24H32O4
- Exact mass: 384.2301
- Mol weight: 384.51

Classification
- Lipids > ST  Sterol lipids > ST02 Steroids > ST0203 C21 steroids (gluco/mineralocorticoids, progestogins) and derivatives

This compound is Ethynodiol diacetate.
KEGG compound C12724

Comment
- Same as: D01294

Cross-references
- CAS: 297-76-7
- PubChem: 583113
- ChEBI: 31580
- LIPIDMAPS: LMST02030124
- J-GLOBAL: J5.459C
